Targeting the EGFR signaling pathway in cancer therapy
PMC3291787
